A KEGG ortholog group

Pathways:
* PI3K-Akt signaling pathway (map04151)
* Focal adhesion (map04510)
* ECM-receptor interaction (map04512)
* Cell adhesion molecules (map04514)
* IgSF CAM signaling (map04517)
* Integrin signaling (map04518)
* Hematopoietic cell lineage (map04640)
* Leukocyte transendothelial migration (map04670)
* Intestinal immune network for IgA production (map04672)
* Regulation of actin cytoskeleton (map04810)
* Cytoskeleton in muscle cells (map04820)
* Yersinia infection (map05135)
* Leishmaniasis (map05140)
* Human papillomavirus infection (map05165)
* Hypertrophic cardiomyopathy (map05410)
* Arrhythmogenic right ventricular cardiomyopathy (map05412)
* Dilated cardiomyopathy (map05414)

Functional classification:
* KEGG Orthology (KO) > Brite Hierarchies > Protein families: signaling and cellular processes > Exosome
* KEGG Orthology (KO) > Brite Hierarchies > Protein families: signaling and cellular processes > Cell adhesion molecules
* KEGG Orthology (KO) > Brite Hierarchies > Protein families: signaling and cellular processes > CD molecules
* Exosome > Exosomal proteins > Exosomal proteins of haemopoietic cells  (B-cell, T-cell, DC-cell, reticulocyte, and mast cell)
* Exosome > Exosomal proteins > Exosomal proteins of other cancer cells
* Cell adhesion molecules > Integrins > Integrin alpha subunits
* CD molecules > Proteins

This ortholog is integrin alpha 4.
KEGG ortholog K06483
Symbol: ITGA4, CD49d

Genes in model organisms:
* Homo sapiens (human): ITGA4
* Mus musculus (house mouse): Itga4
* Rattus norvegicus (rat): Itga4
* Danio rerio (zebrafish): itga4

References:
* Takada Y et al. The primary structure of the alpha 4 subunit of VLA-4: homology to other integrins and a possible cell-cell adhesion function. EMBO J 8:1361-8 (1989) PMID:2788572
* Luissint AC et al. JAM-L-mediated leukocyte adhesion to endothelial cells is regulated in cis by alpha4beta1 integrin activation. J Cell Biol 183:1159-73 (2008) doi:10.1083/jcb.200805061
